SIX4 (SIX homeobox 4)
Signalling relations curated in SPIKE. Organism: Homo sapiens.

- Member of: SIX homeobox (family)
- Upstream: ATM regulates (effect not stated) SIX4 by phosphorylation [Matsuoka 2007, PMID 17525332]